Telenzepine hydrochloride hydrate (JAN)
KEGG drug D11098

## Properties
* Formula: C19H22N4O2S. 2HCl. 2H2O
* Exact mass: 478.1208
* Mol weight: 479.42

## Efficacy
* Antisecretory (gastric acid), Anti-ulcerative, Muscarinic acetylcholine receptor antagonist

## Targets
* CHRM1

## Pathways of the targets
* Neuroactive ligand-receptor interaction (hsa04080)
* Cholinergic synapse (hsa04725)

## Classification
* Target-based classification of drugs > G Protein-coupled receptors > Rhodopsin family > Acetylcholine (muscarinic) > CHRM1

## Cross-references
* PubChem: 376219022
